MNXR180112: Thiamine-phosphate pyrophosphorylase

Reaction: diphosphate (MNXM11) + thiamine phosphate (MNXM662) = 4-amino-5-hydroxymethyl-2-methylpyrimidine-pyrophosphate (MNXM486465) + 4-methyl-5-(2-phosphooxyethyl)-thiazole (MNXM960)
Not balanced or not checked.
Compounds:
- diphosphate (MNXM11; chebi:33019), HO7P2, charge -3, SMILES [H]OP(=O)([O-])OP(=O)([O-])[O-]
- thiamine phosphate (MNXM662; chebi:37575), C12H16N4O4PS, charge -1, SMILES CC1=NC(N)=C(C[N+]2=CSC(CCOP(=O)([O-])[O-])=C2C)C=N1
- 4-amino-5-hydroxymethyl-2-methylpyrimidine-pyrophosphate (MNXM486465; seedM:cpd29950)
- 4-methyl-5-(2-phosphooxyethyl)-thiazole (MNXM960; chebi:58296), C6H8NO4PS, charge -2, SMILES CC1=C(CCOP(=O)([O-])[O-])SC=N1
EC numbers: 2.5.1.3 (thiamine phosphate synthase)

The same reaction in each source database:
- ModelSEED rxn32181 (Thiamine-phosphate pyrophosphorylase; rxn1559_p): H+ + 4-Methyl-5--2-phosphoethyl-thiazole + 4-amino-5-hydroxymethyl-2-methylpyrimidine-pyrophosphate = PPi + Thiamine phosphate
